SynGO synapse annotation of Scn2a
GO-CAM causal activity model. Organism: Rattus norvegicus.
Rationale: This paper shows that Nav1.2 is a sodium channel. Rat Nav1.2 channels are expressed in HEK cells and characterised using whole cell voltage clamp. rule: NAS_MFCC-BP rationale: Protein has voltage-gated ion channel activity and is localized in teh presynaptic membrane (show with high-resolution technique). The inference to term 'voltage-gated ion channel activity involved in regulation of presynaptic membrane potential (GO:0099508)' is trivial and non-controversial. Pinf_CC: [Q68V27] SyNGO ID 531 (PMID:22528969, EM). Experimental description: p.833: HEK-293 cells stably expressing rat Nav1.2 (HEK-Nav1.2 cells, gift from Dr. David Ornitz, Washington University in St. Louis) were maintained in medium composed of equal volumes of DMEM and F12 (Invitrogen, Carlsbad, CA) supplemented with 0.05% glucose, 0.5 mM pyruvate, 10% fetal bovine serum, 100 U/ml penicillin, 100 μg/mL streptomycin, and 500 μg/ml G418 (Invitrogen) for the selection of Nav1.2 stably transfected cells, and incubated at 37 °C with 5% CO2, as previously described [29]. -- Highlighted 10 May 2017

Annotated activities:
1. voltage-gated monoatomic ion channel activity involved in regulation of presynaptic membrane potential, enabled by Scn2a [author statement without traceable support, cell-based assay, over expression analysis, patch-clamp recording: PMID 25615535]

Gene products: Scn2a